Organism: Homo sapiens
Source: LRdb, cell type

Members (8):
1. CCR1, CCR2, CCR5, CCR8, CX3CR1, CXCR1, CXCR2, CXCR4

Category: macrophage